Pathway: glycolysis
Organism: Streptococcus pyogenes serotype M18 (strain MGAS8232)

Class: Carbohydrate degradation

Sub-pathway: D-glyceraldehyde 3-phosphate and glycerone phosphate from D-glucose
Step 2 of 4: Glucose-6-phosphate isomerase, gene pgi (spyM18_0204), UniProt Q8P2R3, EC 5.3.1.9
  alpha-D-glucose 6-phosphate = beta-D-fructose 6-phosphate [RHEA:11816]
  Location: Cytoplasm
  Evidence for the pathway: by sequence model
Step 3 of 4: ATP-dependent 6-phosphofructokinase, gene pfkA (spyM18_1231), UniProt Q8P0S6, EC 2.7.1.11
  beta-D-fructose 6-phosphate + ATP = beta-D-fructose 1,6-bisphosphate + ADP + H(+) [RHEA:16109]
  Cofactors: Mg(2+)
  Regulation: Allosterically activated by ADP and other diphosphonucleosides, and allosterically inhibited by phosphoenolpyruvate.
  Location: Cytoplasm
  Function: Catalyzes the phosphorylation of D-fructose 6-phosphate to fructose 1,6-bisphosphate by ATP, the first committing step of glycolysis.
  Evidence for the pathway: by sequence model
Step 4 of 4: Fructose-bisphosphate aldolase, gene fba (spyM18_1954), UniProt P68906, EC 4.1.2.13
  beta-D-fructose 1,6-bisphosphate = D-glyceraldehyde 3-phosphate + dihydroxyacetone phosphate [RHEA:14729]
  Cofactors: Zn(2+)

Sub-pathway: D-glyceraldehyde 3-phosphate from glycerone phosphate
Step 1 of 1: Triosephosphate isomerase, gene tpiA (spyM18_0680), UniProt Q8P1W3, EC 5.3.1.1
  D-glyceraldehyde 3-phosphate = dihydroxyacetone phosphate [RHEA:18585]
  Location: Cytoplasm
  Function: Involved in the gluconeogenesis. Catalyzes stereospecifically the conversion of dihydroxyacetone phosphate (DHAP) to D-glyceraldehyde-3-phosphate (G3P).
  Evidence for the pathway: by sequence model

Sub-pathway: pyruvate from D-glyceraldehyde 3-phosphate
Step 1 of 5: Glyceraldehyde-3-phosphate dehydrogenase, gene gap (spyM18_0261), UniProt P68777, EC 1.2.1.12
  D-glyceraldehyde 3-phosphate + phosphate + NAD(+) = (2R)-3-phospho-glyceroyl phosphate + NADH + H(+) [RHEA:10300]
  Location: Cytoplasm
  Function: Catalyzes the oxidative phosphorylation of glyceraldehyde 3-phosphate (G3P) to 1,3-bisphosphoglycerate (BPG) using the cofactor NAD. The first reaction step involves the formation of a hemiacetal intermediate between G3P and a cysteine residue, and this hemiacetal intermediate is then oxidized to a thioester, with concomitant reduction of NAD to NADH. The reduced NADH is then exchanged with the second NAD, and the thioester is attacked by a nucleophilic inorganic phosphate to produce BPG.
  Evidence for the pathway: curator inference
Step 2 of 5: Phosphoglycerate kinase, gene pgk (spyM18_1946), UniProt Q8NZG3, EC 2.7.2.3
  (2R)-3-phosphoglycerate + ATP = (2R)-3-phospho-glyceroyl phosphate + ADP [RHEA:14801]
  Location: Cytoplasm
  Evidence for the pathway: by sequence model
Step 3 of 5: 2,3-bisphosphoglycerate-dependent phosphoglycerate mutase, gene gpmA (spyM18_1439), UniProt P65711, EC 5.4.2.11
  (2R)-2-phosphoglycerate = (2R)-3-phosphoglycerate [RHEA:15901]
  Function: Catalyzes the interconversion of 2-phosphoglycerate and 3-phosphoglycerate.
  Evidence for the pathway: by sequence model
Step 4 of 5: Enolase, gene eno (spyM18_0798), UniProt P69951, EC 4.2.1.11
  (2R)-2-phosphoglycerate = phosphoenolpyruvate + H2O [RHEA:10164]
  Cofactors: Mg(2+)
  Location: Cytoplasm. Secreted. Cell surface
  Function: Catalyzes the reversible conversion of 2-phosphoglycerate (2-PG) into phosphoenolpyruvate (PEP). It is essential for the degradation of carbohydrates via glycolysis.
  Evidence for the pathway: by sequence model
